Reaction catalysed:
- cyclic dehypoxanthinylfutalosinate = 1,4-dihydroxy-6-naphthoate + dihydroxyacetone
Rhea reactions: cyclic dehypoxanthinylfutalosinate = 1,4-dihydroxy-6-naphthoate + dihydroxyacetone (RHEA:33087)
Pathways recorded on its proteins:
- Quinol/quinone metabolism; menaquinone biosynthesis (2)

Swiss-Prot proteins (2 in 2 organisms):
- Streptomyces coelicolor (strain ATCC BAA-471 / A3(2) / M145): mqnD (Q9KXN1)
- Thermus thermophilus (strain ATCC 27634 / DSM 579 / HB8): mqnD (Q5SI12)

This is EC 4.1.99.29, 5,8-dihydroxy-2-naphthoate synthase.
Other names: 1,4-dihydroxy-6-naphthoate synthase
Class: Lyases (EC 4.-.-.-) > Carbon-carbon lyases (EC 4.1.-.-) > Other carbon-carbon lyases (EC 4.1.99.-)
Comments:
- The enzyme participates in alternative menaquinone biosynthesis pathways known as the futalosine and modified futalosine pathways, which occurs in some bacterial species including several human pathogens such as Helicobacter pylori, Campylobacter jejuni, and Chlamydia.
